L-fucose degradation in Salmonella gallinarum (strain 287/91 / NCTC 13346)

Class: Carbohydrate degradation

Sub-pathway: L-lactaldehyde and glycerone phosphate from L-fucose
Step 1 of 3: L-fucose isomerase, gene fucI (SG2886), UniProt B5RDV4, EC 5.3.1.25
  L-fucose = L-fuculose [RHEA:17233]
  Cofactors: Mn(2+)
  Location: Cytoplasm
  Evidence for the pathway: by sequence model
